MNXR116910: reaction in the MetaNetX namespace

Reaction: a reduced two electron carrier (MNXM36) + 5,6-dihydroxyindole-2-carboxylate (MNXM726107) + O2 (MNXM735438) = indole-5,6-quinone-2-carboxylate (MNXM6292) + Acceptor (MNXM8975) + 2 H2O (WATER)
Not balanced or not checked.
Compounds:
- a reduced two electron carrier (MNXM36; metacycM:Donor-H2), H4*, charge 0, SMILES [H][*]([H])([H])[H]
- 5,6-dihydroxyindole-2-carboxylate (MNXM726107; chebi:16875), C9H6NO4, charge -1, SMILES O=C([O-])C1=CC2=CC(O)=C(O)C=C2N1
- O2 (MNXM735438; chebi:15379), O2, charge 0, SMILES O=O
- indole-5,6-quinone-2-carboxylate (MNXM6292; chebi:177869), C9H4NO4, charge -1, SMILES O=C([O-])C1=CC2=CC(=O)C(=O)C=C2N1
- Acceptor (MNXM8975; keggC:C00028)
- H2O (WATER; mnx:WATER), H2O, charge 0, SMILES [H]O[H]

The same reaction in each source database:
- MetaCyc RXN-11406: 5,6-dihydroxyindole-2-carboxylate + dioxygen + a reduced two electron carrier => indole-5,6-quinone-2-carboxylate + 2 H2O + an oxidized electron carrier
- ModelSEED rxn41694: O2 + DHICA + Donor-H2 = 2 H2O + 5,6-Indolequinone-2-carboxylic acid + Acceptor
